Enzyme class EC 1.12.98.-: Oxidoreductases > Acting on hydrogen as donors > With other, known, acceptors

Members:

- EC 1.12.98.1: coenzyme F420 hydrogenase. oxidized coenzyme F420-(gamma-L-Glu)(n) + H2 + H(+) = reduced coenzyme F420-(gamma-L-Glu)(n)
- EC 1.12.98.2: 5,10-methenyltetrahydromethanopterin hydrogenase. 5,10-methenyl-5,6,7,8-tetrahydromethanopterin + H2 = 5,10-methylenetetrahydromethanopterin + H(+)
- EC 1.12.98.3: Methanosarcina-phenazine hydrogenase. methanophenazine + H2 = dihydromethanophenazine
- EC 1.12.98.4: sulfhydrogenase. n sulfur + H2 = (n-1) sulfur + hydrogen sulfide + H(+)
